Graphic overview of Wnt/Beta-catenin signaling pathway targeted interventions in cancer studies
Targeting the Wnt/β-catenin signaling pathway in cancer. Ya Zhang, et al. J Hematol Oncol. 2020;13:165. PMC7716495, F3

Graphic overview of Wnt/β-catenin signaling pathway targeted interventions in cancer studies. Promising therapeutics targeting Wnt ligand/ receptor interface, β-catenin destruction complex and TCF/β-catenin transcription complex are investigated in preclinical and clinical evaluations

Candidate Homo sapiens genes, from OCR of the figure and alias matching: GSK3B, PORCN, CTNNB1, MT-CO1, MT-CO2, C2
Candidate Mus musculus genes, from OCR of the figure and alias matching: Gsk3b, Porcn, Ctnnb1, mt-Co1, mt-Co2, C2
